Complex: High-throughput cluster 367
Organism: Saccharomyces cerevisiae S288C
Source: YHTP2008, clusters from affinity purification and mass spectrometry

Subunits:
KEL1
LTE1

Related known complex: Kel1p-Kel2p complex; Kel1p-Lte1 complex